Adenosine signaling modulates pain hypersensitivity behaviors in resiniferatoxin (RTX) neuropathy
Downregulation of adenosine and adenosine A1 receptor contributes to neuropathic pain in resiniferatoxin neuropathy. Hung-Wei Kan, et al. Pain. 2018 Aug;159(8):1580-1591. PMC6085133, Figure 8

Adenosine signaling modulates pain hypersensitivity behaviors in resiniferatoxin (RTX) neuropathy. This diagram shows an analgesia pathway in small-fiber neuropathy: (left panel) membrane-bound PAP hydrolysis AMP into adenosine (1) which activates A1Rs as the cellular analgesia mechanism (2). (3) TRPV1 coexpressed with PAP and A1Rs, and TRPV1 were depleted by RTX, causes a decrease in analgesic adenosine signaling, including a reduction in PAP ectonucleotidase activity and A1Rs depletion (dotted profiles in right panel). The reduced PAP ectonucleotidase activity causes a decrease in extracellular AMP hydrolysis (4), which results in a reduction in adenosine. (5) A parallel reduction of A1R(+) leads to the disability of adenosine signaling and further exacerbates the development of pain hypersensitivity (6). A1R, adenosine A1 receptor; AMP, adenosine monophosphate; PAP, prostatic acid phosphatase; TRPV1, transient receptor potential vanilloid type 1.

Candidate Homo sapiens genes, from OCR of the figure and alias matching: REG3A, MFAP1, TRPV1
